SynGO synapse annotation of Vps29
GO-CAM causal activity model. Organism: Drosophila melanogaster.
Rationale: Fig 2D: High-frequency stimulation (10 Hz for 10 min) provokes a marked synaptic depression at the Vps29 mutant in NMJ indicating a role in synaptic vesicle recycling. Fig 2E: Larval preparations were stimulated with potassium chloride in the presence of extracellular buffer containing the fluorescent dye FM 1-43, permitting quantification of endocytic flux. In control animals, FM 1-43 dye was rapidly internalized at the presynaptic membrane. However, NMJs from Vps29 mutant animals significantly reduced FM dye uptake indicating impaired synaptic vesicle endocytosis. As Vps29 mutant does not completely abolish endocytosis, "regulation of.." was chosen.. Experimental description: The Vps291 null allele was generated using CRISPR/Cas9-mediated gene replacement, as previously described (Li-Kroeger et al., 2018).
Gene products: Vps29

Annotated activities:
1. activity of Vps29 [PMID 32286230]
   part of: regulation of synaptic vesicle endocytosis (occurs in neuromuscular junction) [PMID 32286230]